Differential molecular pathway expression according to chemotherapeutic response in ovarian clear cell carcinoma
Differential molecular pathway expression according to chemotherapeutic response in ovarian clear cell carcinoma. Min Yin, et al. BMC Womens Health. 2023;23:298. PMC10239578, F4

Postulated mechanisms involved in platinum-resistant OCCC. Red box/circle: significantly upregulated gene; blue box, significantly downregulated gene; gray box/circle: not significantly expressed gene or not included in this panel. GF, growth factor; FGF, fibroblast growth factor; NGF, nerve growth factor; EFNA5, ephrin-A5; ECM, extracellular matrix; RELN, reelin; RTK, receptor tyrosine kinase; PDGFRA, platelet-derived growth factor receptor, alpha polypeptide; ITGB8, integrin, beta 8; ITGA8, integrin, alpha 8; GRB2, growth factor receptor-bound protein-2; GSK3, glycogen synthase kinase-3; CCND1, cyclin D1; CCDN3, cyclin D3

Text mining of the figure suggests these Homo sapiens genes: FGF9, FGF11, RELN, COL2A1, NGF, PDGFRA, ITGB8, ITGA8, GRB2, PTEN, MTOR, BAD, MDM2
